Curated chemical-gene interactions, Comparative Toxicogenomics Database
Organism: Homo sapiens

Interactions in context:
- XPA protein results in decreased abundance of the compound (PMID 21385444)

Compound: cisplatin-deoxy(guanosine monophosphate guanosine) adduct (MeSH C094059)
